A human gene variant entry

Variations
  mutations; OmimVar: 604167

Networks
  Chromosome cohesion and segregation (nt06512)

Diseases
  Autosomal dominant intellectual developmental disorder (H00773)

This variant is CTCF mutation.
KEGG variant 10664v1, Homo sapiens
Type: Loss of function
Gene: CTCF  CCCTC-binding factor

References
  Gregor A et al. De novo mutations in the genome organizer CTCF cause intellectual disability. Am J Hum Genet 93:124-31 (2013) PMID:23746550
